Causal activity model. Organism: Danio rerio.

1. activity of nampt1 [mutant phenotype: PMID 31366618]
   is causally upstream of or within hemopoiesis [mutant phenotype: PMID 31366618]
2. activity of sirt2 [mutant phenotype: PMID 31366618]
   is causally upstream of or within hemopoiesis [mutant phenotype: PMID 31366618]

Gene products: nampt1, sirt2

Model: ZDB-PUB-190802-2